swertiamarin
Rattus norvegicus, Comparative Toxicogenomics Database, MeSH C013270

Interactions in context:
- swertiamarin inhibits the reaction [Testosterone results in increased secretion of ACP3 protein] (PMID 27866977)
- swertiamarin inhibits the reaction [Testosterone results in increased expression of ACTA2 mRNA] (PMID 27866977)
- swertiamarin inhibits the reaction [Testosterone results in increased expression of AR protein] (PMID 27866977)
- swertiamarin inhibits the reaction [Testosterone results in decreased expression of BAX protein] (PMID 27866977)
- swertiamarin inhibits the reaction [Testosterone results in increased expression of BCL2 protein] (PMID 27866977)
- swertiamarin inhibits the reaction [Testosterone results in decreased expression of CDH1 mRNA] (PMID 27866977)
- swertiamarin inhibits the reaction [Testosterone results in increased expression of EGF protein] (PMID 27866977)
- swertiamarin inhibits the reaction [Testosterone results in increased expression of ESR1 protein] (PMID 27866977)
- swertiamarin inhibits the reaction [Testosterone results in increased expression of FGF2 protein] (PMID 27866977)
- swertiamarin inhibits the reaction [Testosterone results in increased expression of HIF1A protein] (PMID 27866977)
- swertiamarin inhibits the reaction [Testosterone results in increased expression of PCNA protein] (PMID 27866977)
- swertiamarin inhibits the reaction [Testosterone results in increased expression of PTGS2 protein] (PMID 27866977)
- swertiamarin inhibits the reaction [Testosterone results in increased expression of TWIST1 mRNA] (PMID 27866977)
- swertiamarin inhibits the reaction [Testosterone results in increased expression of VIM mRNA] (PMID 27866977)

Effects on cell and tissue processes:
- swertiamarin inhibits the reaction [Testosterone results in decreased cell redox homeostasis], in Prostate (PMID 27866977)
- swertiamarin inhibits the reaction [[Testosterone results in decreased cell redox homeostasis] which results in decreased abundance of Sulfhydryl Compounds], in Prostate (PMID 27866977)
- swertiamarin inhibits the reaction [Testosterone affects glutathione metabolic process], in Prostate (PMID 27866977)
- swertiamarin inhibits the reaction [[Testosterone affects glutathione metabolic process] which results in decreased abundance of Glutathione], in Prostate (PMID 27866977)
- swertiamarin inhibits the reaction [[Testosterone affects glutathione metabolic process] which results in increased abundance of Glutathione Disulfide], in Prostate (PMID 27866977)
- swertiamarin inhibits the reaction [Testosterone results in increased lipid oxidation], in Prostate (PMID 27866977)
- swertiamarin inhibits the reaction [[Testosterone results in increased lipid oxidation] which results in increased abundance of Malondialdehyde], in Prostate (PMID 27866977)
- swertiamarin inhibits the reaction [Testosterone results in increased positive regulation of collagen biosynthetic process], in Prostate (PMID 27866977)
- swertiamarin inhibits the reaction [Testosterone results in increased positive regulation of epithelial to mesenchymal transition], in Prostate (PMID 27866977)
- swertiamarin inhibits the reaction [Testosterone results in decreased positive regulation of superoxide dismutase activity], in Prostate (PMID 27866977)
